A pathway in Arabidopsis thaliana.

How the pathway is wired (the order is not curated; it follows the arrows of the diagram):
1. Dehydroascorbic acid is linked to Ascorbic acid
2. Dehydroascorbic acid is linked to Threonic acid
3. Ascorbic acid is linked to Mannose
4. Mannose is linked to Sucrose
5. Mannose is linked to Fructose
6. Sucrose is linked to Glucose
7. Glucose is linked to Gluconic acid
8. Glucose is linked to Glucose-6-phosphate
9. Glucose-6-phosphate is linked to Fructose-6-phosphate
10. Fructose-6-phosphate is linked to Fructose 1,6-bisphosphate
11. Fructose 1,6-bisphosphate is linked to Glycerol 3-phosphate
12. Fructose 1,6-bisphosphate is linked to Glyceric acid
13. Glycerol 3-phosphate is linked to C14:0
14. Glycerol 3-phosphate is linked to C16:0
15. Glycerol 3-phosphate is linked to C18:0
16. Glycerol 3-phosphate is linked to C18:2
17. Glycerol 3-phosphate is linked to C18:3
18. Glycerol 3-phosphate is linked to Glycerol 2-phosphate
19. Glycerol 3-phosphate is linked to C24:0
20. Glyceric acid is linked to glycerate 3-phosphate
21. Glyceric acid is linked to Serine
22. Serine is linked to Cysteine
23. Cysteine is linked to Glutathione
24. Cysteine is linked to Cystine
25. Fructose is linked to Sucrose
26. Fructose is linked to Fructose-6-phosphate
27. Raffinose is linked to Galactinol
28. Galactinol is linked to Sucrose
29. Rhamnose is linked to Mannose
30. [Fatty acid synthesis] is linked to PA
31. PA is linked to PI
32. PA is linked to DAG
33. PA is linked to PG
34. DAG is linked to PE
35. DAG is linked to PC
36. DAG is linked to MGDG
37. DAG is linked to SQDG
38. Galacturonic acid is linked to Glucose-6-phosphate
39. TAG is linked to Glycerol 3-phosphate
40. Xylose is linked to Glucose-6-phosphate
41. DGDG is linked to MGDG
42. Arabinose is linked to Glucose-6-phosphate
43. Ribose is linked to Glucose-6-phosphate
44. Maltose is linked to Glucose-6-phosphate
45. Trehalose is linked to Glucose-6-phosphate
46. Glycine is linked to Serine
47. Glycine is linked to Glutathione
48. 3-Phosphoglyceric acid is linked to Fructose 1,6-bisphosphate
49. 3-Phosphoglyceric acid is linked to Myo-inositol 1-phosphate
50. 3-Phosphoglyceric acid is linked to Phosphoenolpyruvic acid
51. Myo-inositol 1-phosphate is linked to Myoinositol
52. Phosphoenolpyruvic acid is linked to Shikimic acid
53. Phosphoenolpyruvic acid is linked to Quinic acid
54. Phosphoenolpyruvic acid is linked to Pyruvic acid
55. Shikimic acid is linked to Tryptophan
56. Shikimic acid is linked to Tyrosine
57. Shikimic acid is linked to Phenylalanine
58. Tryptophan is linked to IndoleGSL
59. Tryptophan is linked to Tryptamine
60. Tyrosine is linked to Alpha-Tocopherol
61. Tyrosine is linked to Tyramine
62. Phenylalanine is linked to Benzoic acid
63. Phenylalanine is linked to Caffeic acid
64. Phenylalanine is linked to Cyanidin
65. Benzoic acid is linked to Salicylic acid
66. Pyruvic acid is linked to Alanine
67. Pyruvic acid is linked to Lactic acid
68. Pyruvic acid is linked to Acetyl-CoA
69. Acetyl-CoA is linked to Campesterol
70. Acetyl-CoA is linked to Glutaric acid
71. Acetyl-CoA is linked to Beta-Sitosterol
72. Acetyl-CoA is linked to Cholesterol
73. Acetyl-CoA is linked to Oxaloacetic acid
74. Acetyl-CoA is linked to Stigmasterol
75. Glutaric acid is linked to Lysine
76. Lysine is linked to Homoserine
77. Lysine is linked to Aspartic acid
78. Homoserine is linked to Threonine
79. Homoserine is linked to Nicotinic acid
80. Homoserine is linked to Beta-Alanine
81. Oxaloacetic acid is linked to Lysine
82. Oxaloacetic acid is linked to Aspartic acid
83. Oxaloacetic acid is linked to Citric acid
84. Oxaloacetic acid is linked to Asparagine
85. Oxaloacetic acid is linked to Malic acid
86. Citric acid is linked to cis-Aconitic acid
87. cis-Aconitic acid is linked to Isocitric acid
88. Isocitric acid is linked to 2-Oxo-glutaric acid
89. 2-Oxo-glutaric acid is linked to Succinyl-CoA
90. 2-Oxo-glutaric acid is linked to Glutamic acid
91. Glutamic acid is linked to Phytol
92. Asparagine is linked to Aspartic acid
93. Ethanolamine is linked to Triethanolamine
94. Ethanolamine is linked to Pyruvic acid
95. Leucine is linked to Pyruvic acid
96. Valine is linked to Pyruvic acid
97. Valine is linked to Threonine
98. Isoleucine is linked to Pyruvic acid
99. Isoleucine is linked to Threonine
100. Kaempferol is linked to Phenylalanine
101. Kaempferol is linked to Quercetin
102. Isorhamnetin is linked to Quercetin
103. 8-MSOO is linked to 8-MTO
104. 7-MSOH is linked to 7-MTH
105. 6-MSOH is linked to 6-MTH
106. Succinic acid is linked to Fumaric acid
107. Succinic acid is linked to Succinyl-CoA
108. Succinic acid is linked to GABA
109. Fumaric acid is linked to Malic acid
110. GABA is linked to Glutamic acid
111. 5-MSOP is linked to 5-MTP
112. Uracil is linked to Dihydrouracil
113. Dihydrouracil is linked to Beta-Alanine
114. 4-MSOB is linked to 4-MTB
115. Arginine is linked to Fumaric acid
116. Arginine is linked to Hydroxylamine
117. Arginine is linked to Ornithine
118. 3-MSOP is linked to 3-MTP
119. Glutamine is linked to Glutamic acid
120. Glutamine is linked to Hydroxylamine
121. Glutamine is linked to Ornithine
122. Glutamine is linked to Histidine
123. Proline is linked to Glutamic acid
124. Nicotianamine is linked to S-Adenosylmethionine
125. S-Adenosylmethionine is linked to Methionine
126. Methionine is linked to 8-MTO
127. Methionine is linked to Homocysteine
128. Methionine is linked to 7-MTH
129. Methionine is linked to 6-MTH
130. Methionine is linked to 5-MTP
131. Methionine is linked to 4-MTB
132. Methionine is linked to 3-MTP
133. Homocysteine is linked to Homoserine
134. Spermidine is linked to Putrescine
135. Putrescine is linked to Ornithine

Also drawn, without a connecting line: lysoPC; A1; F1; F5; F14; A2; F2; F6; F15; A3; F3; F7; F27; A4; F4; F8; F28; A5; F19; F23; F29; A6; F20; F24; F30; A7; F25; F32; A8; A9; A10; A11

Compounds: Lactic acid, Glycerol 3-phosphate, GABA, Cystine, Dihydrouracil, Pyruvic acid, Leucine, Galactinol, Glucose, Xylose, Threonine, Glutamic acid, Nicotinic acid, Threonic acid, Mannose, Fructose 1,6-bisphosphate, Glyceric acid, Serine, Glucose-6-phosphate, Myo-inositol 1-phosphate, Campesterol, Sucrose, Ascorbic acid, Homocysteine, Glycine, Glycerol 2-phosphate, Fructose, Homoserine, Phytol, Cysteine, 3-Phosphoglyceric acid, Beta-Sitosterol, Alanine, Rhamnose, Maltose, Phosphoenolpyruvic acid, Succinyl-CoA, Isorhamnetin, Acetyl-CoA, Dehydroascorbic acid, Oxaloacetic acid, Myoinositol, Fructose-6-phosphate, Raffinose, Nicotianamine, Galacturonic acid, Arabinose, Ribose, Trehalose, Lysine, Aspartic acid, Beta-Alanine, Valine, Uracil, Isoleucine, Asparagine, Citric acid, Isocitric acid, cis-Aconitic acid, 2-Oxo-glutaric acid, Succinic acid, Fumaric acid, Malic acid, Methionine, S-Adenosylmethionine, Arginine, Glutamine, Histidine, Proline, Ornithine, Hydroxylamine, Putrescine, Spermidine, Ethanolamine, F1, Shikimic acid, Quinic acid, Phenylalanine, F2, Tryptophan, Tyrosine, F5, F6, F3, F4, Tryptamine, IndoleGSL, Triethanolamine, Benzoic acid, Caffeic acid, Alpha-Tocopherol, Tyramine, A1, A2, A5, A6, A3, A4, A7, A8, A11, A9, A10, F7, F8, F14, F15, F19, F25, F23, F20, F24, F27, F28, F29, F30, F32, Quercetin, Kaempferol, Cyanidin, Gluconic acid, Glutathione, glycerate 3-phosphate, C14:0, C16:0, C18:0, C18:2, C18:3, C24:0, Cholesterol, Stigmasterol, Glutaric acid, Salicylic acid, 3-MTP, 3-MSOP, 4-MSOB, 4-MTB, 5-MTP, 5-MSOP, 6-MTH, 6-MSOH, 7-MTH, 7-MSOH, 8-MTO, 8-MSOO, PA, DAG, MGDG, DGDG, SQDG, PC, PE, PG, PI, lysoPC, TAG

This is the pathway: AtMetExpress overview
Arabidopsis thaliana pathway, WikiPathways WP3622
Classified as: glycolysis pathway; classic metabolic pathway; flavonoid biosynthetic pathway; amino acid metabolic pathway; fatty acid biosynthetic pathway; citric acid cycle pathway

Since early 2000, a number of metabolome analyses have been demonstrated using combined hyphenated chromatographic and mass spectral methods as well as nuclear-magnetic-resonance. Although metabolite profiling experiments are becoming routine in many research groups, making the studies remains expensive and laborious. While the metabolomics community is working towards the setup of sharing metabolome data, mining publicly available information and demonstrating the richness of integration of multiple metabolome datasets remain largely unexploited. The aims of this project are (1) to establish a new web-based platform for metabolome meta-analysis and (2) to use these sets of combined metabolite levels to explore the diversity of complex metabolic networks in the model plant, Arabidopsis thaliana. We constructed our database, called AtMetExpress, to store the metabolome information.

Linked pathways: Fatty acid synthesis; Flavonoid biosynthesis; TCA cycle; Long chain organic acids; Sugar metabolism; Glycolysis; Aromatic amino acid metabolism; Amino acid metabolism; Glucosinolate biosynthesis
Notes on components:
- A1: Cyanidin 3-sambubioside-5-glucoside
- F32: Isorhamnetin 3-neohesperidoside-7-rhamnoside
Literature for components:
- F1: PMID 23473981
- A1: PMID 23473981
References:
- Sumner LW et al. (2015) Modern plant metabolomics: advanced natural product gene discoveries, improved technologies, and future prospects. Nat Prod Rep. PMID 25342293
- Fukushima A et al. (2013) Recent progress in the development of metabolome databases for plant systems biology. Front Plant Sci. PMID 23577015
- Saito K et al. (2013) The flavonoid biosynthetic pathway in Arabidopsis: structural and genetic diversity. Plant Physiol Biochem. PMID 23473981